EC 1.14.13.115: angelicin synthase (BRENDA)
Reaction: (+)-columbianetin + NADPH + H+ + O2 = angelicin + NADP+ + acetone + 2 H2O
Class: Oxidoreductases > Acting on paired donors, with incorporation or reduction of molecular oxygen > With NADH or NADPH as one donor, and incorporation of one atom of oxygen into the other donor
Synonyms: angelicin synthase